Possible Homo sapiens genes, matched automatically to the figure's text: TNF, PRKAA1, PRKAA2, PRKAB1, PRKAB2, PRKAG1, PRKAG2, PRKAG3, MMP3, SIRT1

Caption: Putative signal transduction pathway: RSV attenuated TNF-α-induced MMP-3 expression in human nucleus pulposus cells by activating autophagy via the AMPK/SIRT1 signaling pathway. AMPK: AMP-activated protein kinase; MMP-3: matrix metalloproteinase-3; RSV: resveratrol
Paper: Resveratrol attenuated TNF-α–induced MMP-3 expression in human nucleus pulposus cells by activating autophagy via AMPK/SIRT1 signaling pathway. Xiao-Hu Wang, et al. Exp Biol Med (Maywood). 2016 Apr;241(8):848-853. PMC4950401, F4
Pathway figure: Resveratrol and autophagy via the AMPK/SIRT1 signaling pathway
